# Irinotecan <=> APC
KEGG reaction R08256

Equation
Irinotecan <=> APC

Compounds
APC (C16542, C33H38N4O8)
Irinotecan (C16641, C33H38N4O6)

Substrate-product pairs
APC / Irinotecan (RC02266)

Pathways
Drug metabolism - other enzymes (map00983)

Enzymes
(EC 1.14.14.-)

Orthologs
cytochrome P450 family 3 subfamily A4 (CYP3A4, K17689): human CYP3A4

Comment
CYP3A4
incomplete reaction
multi-step reaction
